Curated chemical-gene interactions, Comparative Toxicogenomics Database
Organism: Homo sapiens

Interactions in context:
- [the compound binds to and results in increased activity of AHR protein] which results in increased expression of CYP1A1 mRNA (PMID 33263770)
- [the compound binds to and results in increased activity of AHR protein] which results in increased expression of CYP1B1 mRNA (PMID 33263770)
- [the compound binds to and results in increased activity of AHR protein] which results in increased expression of UGT1A1 mRNA (PMID 33263770)

Compound: 2,4,2'-trihydroxychalcone (MeSH C110093)
